RHEA:48132: (2E,6E)-farnesyl phosphate + H2O = (2E,6E)-farnesol + phosphate

Left side:
- (2E,6E)-farnesyl phosphate [(2E,6E)-farnesyl monophosphate(2−)]: CHEBI:88226; formula C15H25O4P, charge -2; SMILES CC(C)=CCC/C(C)=C/CC/C(C)=C/COP(=O)([O-])[O-]
- H2O [water]: CHEBI:15377; formula H2O, charge 0; SMILES O
Right side:
- (2E,6E)-farnesol [(2-trans,6-trans)-farnesol]: CHEBI:16619; formula C15H26O, charge 0; SMILES CC(C)=CCC/C(C)=C/CC/C(C)=C/CO
- phosphate [hydrogenphosphate]: CHEBI:43474; formula HO4P, charge -2; SMILES O=P([O-])([O-])O
Reaction SMILES (left to right): CC(C)=CCC/C(C)=C/CC/C(C)=C/COP(=O)([O-])[O-].[H]O[H]>>CC(C)=CCC/C(C)=C/CC/C(C)=C/CO.O=P([O-])([O-])O
Status: approved, chemically balanced.
Cross-references: MetaCyc RXN-11777

Enzymes curated in Swiss-Prot (5 proteins, 5 organisms):
- Bos taurus (Bovine): PLPP6, Polyisoprenoid diphosphate/phosphate phosphohydrolase PLPP6 (Q58DI5; physiological direction left-to-right; by similarity)
- Danio rerio (Zebrafish) (Brachydanio rerio): plpp6, Polyisoprenoid diphosphate/phosphate phosphohydrolase PLPP6 (Q5TZ07; physiological direction left-to-right; by similarity)
- Homo sapiens (Human): PLPP6, Polyisoprenoid diphosphate/phosphate phosphohydrolase PLPP6 (Q8IY26; physiological direction left-to-right; curator inference; PMID:20110354)
- Mus musculus (Mouse): Plpp6, Polyisoprenoid diphosphate/phosphate phosphohydrolase PLPP6 (Q9D4F2; physiological direction left-to-right; by similarity)
- Rattus norvegicus (Rat): Plpp6, Polyisoprenoid diphosphate/phosphate phosphohydrolase PLPP6 (Q66H88; physiological direction left-to-right; by similarity)

Literature: PMID:19168029, PMID:20110354
